Target: OAZ3
Organism: Homo sapiens
Identifier: Q9UMX2
Protein name: Ornithine decarboxylase antizyme 3

Regulation collected from pathway and interaction resources:
Binding partners, no direction known: AZIN1 [HINT, HuRI, IntAct; PMID 18062773, 33961781, 25416956, 31515488]; ODC1 [HINT, HuRI, IntAct; PMID 18062773, 33961781, 25416956, 31515488]

Intercellular roles and location: intracellular